EC 3.4.21.97: assemblin

Class: Hydrolases (EC 3.-.-.-) > Acting on peptide bonds (peptidases) (EC 3.4.-.-) > Serine endopeptidases (EC 3.4.21.-)
Reaction catalysed:
- Cleaves -Ala-|-Ser- and -Ala-|-Ala- bonds in the scaffold protein
Comments:
- Involved in the breakdown of the scaffold protein during the late stages of assembly of the herpes-virus virion.
- Inhibited by diisopropyl fluorophosphate.
- Belongs to peptidase family S21.

Swiss-Prot proteins (24 in 24 organisms):
- Alcelaphine herpesvirus 1 (strain C500) (AlHV-1) (Malignant catarrhal fever virus): 17 (O36367)
- Bovine herpesvirus 1.1 (strain Cooper) (BoHV-1) (Infectious bovine rhinotracheitis virus): UL26 (P54817)
- Elephantid herpesvirus 1 (isolate Asian elephant/Berlin/Kiba/1998) (EIHV-1) (Elephant endotheliotropic herpesvirus): Q18LE3
- Epstein-Barr virus (strain AG876) (HHV-4) (Human herpesvirus 4): BVRF2/BdRF1 (Q1HVC7)
- Epstein-Barr virus (strain B95-8) (HHV-4) (Human herpesvirus 4): BVRF2/BdRF1 (P03234)
- Equine herpesvirus 1 (strain Ab4p) (EHV-1) (Equine abortion virus): 35 (P28936)
- Equine herpesvirus 1 (strain V592) (EHV-1) (Equine abortion virus): 35 (P84454)
- Equine herpesvirus 2 (strain 86/87) (EHV-2): 17 (P52369)
- Gallid herpesvirus 2 (strain Chicken/Md5/ATCC VR-987) (GaHV-2) (Marek's disease herpesvirus type 1): MDV038 (Q9E6P2)
- Human cytomegalovirus (strain AD169) (HHV-5) (Human herpesvirus 5): UL80 (P16753)
- Human cytomegalovirus (strain Merlin) (HHV-5) (Human herpesvirus 5): UL80 (Q6SW62)
- Human herpesvirus 1 (strain 17) (HHV-1) (Human herpes simplex virus 1): UL26 (P10210)
- Human herpesvirus 2 (strain HG52) (HHV-2) (Human herpes simplex virus 2): UL26 (P89449)
- Human herpesvirus 4 (strain GD1) (HHV-4): BVRF2/BdRF1 (Q3KSP9)
- Human herpesvirus 6A (strain Uganda-1102) (HHV-6 variant A) (Human B lymphotropic virus): U53 (P24433)
- Human herpesvirus 6B (strain Z29) (HHV-6 variant B) (Human B lymphotropic virus): U53 (Q9QJ30)
- Human herpesvirus 7 (strain JI) (HHV-7) (Human T lymphotropic virus): U53 (P52351)
- Human herpesvirus 8 type P (isolate GK18) (HHV-8) (Kaposi's sarcoma-associated herpesvirus): ORF17 (Q2HRB6)
- Infectious laryngotracheitis virus (strain Thorne V882) (ILTV) (Gallid herpesvirus 1): P23984
- Psittacid herpesvirus 1 (isolate Amazon parrot/-/97-0001/1997) (PsHV-1) (Pacheco's disease virus): UL26 (Q6UDK6)
- Saimiriine herpesvirus 2 (strain 11) (SaHV-2) (Herpesvirus saimiri): 17 (Q01002)
- Simian cytomegalovirus (strain Colburn): UL80 (P16046)
- Suid herpesvirus 1 (strain Kaplan) (SuHV-1) (Pseudorabies virus (strain Kaplan)): Q83417
- Varicella-zoster virus (strain Dumas) (HHV-3) (Human herpesvirus 3): 33 (P09286)
